D-Chondrosamine (cpd01524) in ModelSEED biochemistry

formula C6H14NO5, charge 1, mass 180.0; SMILES [NH3+][C@H]1C(O)O[C@H](CO)[C@H](O)[C@@H]1O; InChIKey MSWZFWKMSRAUBD-GASJEMHNSA-O

Synonyms: 2-Amino-2-deoxy-D-galactose; 2-amino-2-deoxy-D-galactopyranose; 2-amino-2-deoxy-D-galactose; D-2-amino-2-deoxygalactose; D-GalN; D-Galactosamine; D-galactosamine; chondrosamine

KEGG C02262; MetaCyc GALACTOSAMINE; ChEBI 144817

Formed in:
- H+ [outside] + D-Chondrosamine [outside] <=> H+ [inside] + D-Chondrosamine [inside] (rxn05713)
- H2O [inside] + ATP [inside] + D-Chondrosamine [outside] => ADP [inside] + Phosphate [inside] + H+ [inside] + D-Chondrosamine [inside] (rxn18455, EC 3.6.3.17)
- D-Chondrosamine [outside] <=> D-Chondrosamine [inside] (rxn29469)
- H2O + an alpha-D-galactosaminyl-(1->3)-[alpha-L-fucosyl-(1->2)]-beta-D-galactosyl derivative <=> D-Chondrosamine + alpha-L-Fucosyl-(1->2)-D-galactosyl-R (rxn55082)
Consumed in:
- D-Chondrosamine + Protein N-pros-phosphohistidine <=> D-Galactosamine 6-phosphate + Protein histidine (rxn11879, EC 2.7.1.69)